Pathway figure: Wnt signaling pathways and the intervention targets of Wnt pathway inhibitors
Paper: Wnt signaling pathways in myocardial infarction and the therapeutic effects of Wnt pathway inhibitors. Wen-bin Fu, et al. Acta Pharmacol Sin. 2019 Jan;40(1):9-12. PMC6318317, F1
Automatic matches of the figure's words to Homo sapiens gene names (unchecked): LRP5, GSK3B, APC, RHOA, RHO, CTNNB1, LRP6

Caption: Wnt signaling pathways and the intervention targets of Wnt pathway inhibitors. The secretion of Wnt proteins is dependent on palmitoylation by Porcupine. Frizzled and low-density lipoprotein receptor (LRP) proteins are membrane receptors for binding Wnt proteins. In the canonical Wnt pathway, Wnt binding leads to β-catenin nuclear translocation (after dissociation from a complex with Axin, glycogen synthase kinase 3β (GSK3β), adenomatous polyposis coli (APC) and casein kinase 1α (CK1α)), causing its interaction with TCF/LEF transcription factors and gene transcription. In the Wnt/PCP pathway, Wnt binding results in RhoA/ROCK and Rac/Jnk/NFAT pathway transduction. In the Wnt/Ca2+pathway, Wnt binding leads to phospholipase C (PLC) activation and the accumulation of intracellular Ca2+, which then leads to the activation of calmodulin-dependent kinase II (CamKII), calcineurin and protein kinase C (PKC). UM206 targets the Frizzled receptor family; pyrvinium inhibits Axin degradation; ICG-001 inhibits the interaction between β-catenin and CBP; and WNT-974, CGX-1321 and GNF-6231 are porcupine inhibitors
